Organism: Homo sapiens
Category: Metabolite Pathway / Metabolic

Proteins
Solute carrier organic anion transporter family member 1B1 (SLCO1B1, Q9Y6L6)

Compounds and other labels in the diagram
Bendroflumethiazide; Liver

Description
Bendroflumethiazide is a drug that is not metabolized by the human body as determined by current research and biotransformer analysis. Bendroflumethiazide passes through the liver and is then excreted from the body mainly through the kidney.

References
PMID 29126136, PMID 10358072, PMID 10601278, PMID 10644574

Pathway: Bendroflumethiazide Drug Metabolism (SMP0130794, PW132462)